MNXR171942: alkylcobalamin dealkylase

Reaction: cob(I)alamin-[alkylcobalamin reductase] (MNXM1090950) + S-adenosylglutathione (MNXM748329) = apo-[alkylcobalamin reductase] (MNXM1090951) + adenosylcob(III)alamin (MNXM1104551) + glutathione (MNXM490899)
Not balanced or not checked.
EC numbers: 2.5.1.151 (alkylcobalamin dealkylase)

The same reaction in each source database:
- Rhea 63136: apo-[alkylcobalamin reductase] + adenosylcob(III)alamin + glutathione = S-adenosylglutathione + cob(I)alamin-[alkylcobalamin reductase] + H(+)
